Curated chemical-gene interactions, Comparative Toxicogenomics Database
Organism: Cavia

The compound results in increased expression of mRNA:
- ACAN, COL2A1, P4HA1 (PMID 11852233)

Compound: isoascorbic acid (MeSH C005056)
